Organism: Homo sapiens
Type: enzyme
EC: 2.8.2.35
Location: Golgi apparatus membrane; Single-pass type II membrane protein
General function: Involved in sulfotransferase activity
Specific function: Catalyzes the transfer of sulfate to position 4 of the N-acetylgalactosamine (GalNAc) residue of dermatan sulfate. Plays a pivotal role in the formation of 4-0-sulfated IdoA blocks in dermatan sulfate. Transfers sulfate to the C-4 hydroxyl of beta1,4-linked GalNAc that is substituted with an alpha-linked iduronic acid (IdoUA) at the C-3 hydroxyl. Transfers sulfate more efficiently to GalNAc residues in -IdoUA-GalNAc-IdoUA- than in -GlcUA-GalNAc-GlcUA-sequences. Has preference for partially desulfated dermatan sulfate. Addition of sulfate to GalNAc may occur immediately after epimerization of GlcUA to IdoUA. GlcUA to IdoUA. Appears to have an important role in the formation of the cerbellar neural network during postnatal brain development.
Domains: Sulfotransfer_2 (PF03567)

Reactions:
Phosphoadenosine phosphosulfate + [dermatan]-N-acetyl-D-galactosamine = Adenosine 3',5'-diphosphate + [dermatan]- 4-O-sulfo-N-acetyl-D-galactosamine (experimental data)

Pathways:
Glycosaminoglycan biosynthesis - chondroitin sulfate / dermatan sulfate (map00532)

Associated metabolites:
Dermatan sulfate; Iduronic acid; Phosphoadenosine phosphosulfate; Adenosine 3',5'-diphosphate

Gene Ontology:
Biological process: dermatan sulfate biosynthetic process; carbohydrate biosynthetic process; chondroitin sulfate metabolic process; carbohydrate metabolic process
Cellular component: Golgi membrane; integral to membrane
Component: cell part; membrane part; intrinsic to membrane; integral to membrane
Function: transferase activity, transferring sulfur-containing groups; catalytic activity; transferase activity; sulfotransferase activity
Molecular function: N-acetylgalactosamine 4-O-sulfotransferase activity; phosphate ion binding
Process: carbohydrate metabolic process; primary metabolic process; carbohydrate biosynthetic process; metabolic process

References:
PMID 14702039, PMID 15489334, PMID 12975309, PMID 12847091, PMID 11470797

Protein: Carbohydrate sulfotransferase 14 (gene CHST14, UniProt Q8NCH0, HMDBP02568, locus 15q15.1); also called D4ST-1, Dermatan 4-sulfotransferase 1, hD4ST1